Left side:
- a ganglioside GM2 (d18:1(4E)) [β-D-GalNAc-(1→4)-[α-Neu5Ac-(2→3)]-β-D-Gal-(1→4)-β-D-Glc-(1↔1')-Cer(1−)]: CHEBI:71502; formula C50H85N3O26R, charge -1; SMILES *C(=O)N[C@@H](CO[C@@H]1O[C@H](CO)[C@@H](O[C@@H]2O[C@H](CO)[C@H](O[C@@H]3O[C@H](CO)[C@H](O)[C@H](O)[C@H]3NC(C)=O)[C@H](O[C@]3(C(=O)[O-])C[C@H](O)[C@@H](NC(C)=O)[C@H]([C@H](O)[C@H](O)CO)O3)[C@H]2O)[C@H](O)[C@H]1O)[C@H](O)/C=C/CCCCCCCCCCCCC
- H2O [water]: CHEBI:15377; formula H2O, charge 0; SMILES O
Right side:
- a ganglioside GM3 (d18:1(4E)) [α-N-acetylneuraminosyl-(2→3)-β-D-galactosyl-(1→4)-β-D-glucosyl-(1↔1')-N-acylsphingosine(1−)]: CHEBI:60065; formula C42H72N2O21R, charge -1; SMILES *C(=O)N[C@@H](CO[C@@H]1O[C@H](CO)[C@@H](O[C@@H]2O[C@H](CO)[C@H](O)[C@H](O[C@]3(C(=O)[O-])C[C@H](O)[C@@H](NC(C)=O)[C@H]([C@H](O)[C@H](O)CO)O3)[C@H]2O)[C@H](O)[C@H]1O)[C@H](O)/C=C/CCCCCCCCCCCCC
- N-acetyl-beta-D-galactosamine [N-acetyl-β-D-galactosamine]: CHEBI:28497; formula C8H15NO6, charge 0; SMILES CC(=O)N[C@@H]1[C@@H](O)[C@@H](O)[C@@H](CO)O[C@H]1O
Reaction SMILES (left to right): *C(=O)N[C@@H](CO[C@@H]1O[C@H](CO)[C@@H](O[C@@H]2O[C@H](CO)[C@H](O[C@@H]3O[C@H](CO)[C@H](O)[C@H](O)[C@H]3NC(C)=O)[C@H](O[C@]3(C(=O)[O-])C[C@H](O)[C@@H](NC(C)=O)[C@H]([C@H](O)[C@H](O)CO)O3)[C@H]2O)[C@H](O)[C@H]1O)[C@H](O)/C=C/CCCCCCCCCCCCC.[H]O[H]>>*C(=O)N[C@@H](CO[C@@H]1O[C@H](CO)[C@@H](O[C@@H]2O[C@H](CO)[C@H](O)[C@H](O[C@]3(C(=O)[O-])C[C@H](O)[C@@H](NC(C)=O)[C@H]([C@H](O)[C@H](O)CO)O3)[C@H]2O)[C@H](O)[C@H]1O)[C@H](O)/C=C/CCCCCCCCCCCCC.CC(=O)N[C@@H]1[C@@H](O)[C@@H](O)[C@@H](CO)O[C@H]1O
Status: approved, chemically balanced.

Enzymes curated in Swiss-Prot (10 proteins, 7 organisms):
- Homo sapiens (Human): HEXA, Beta-hexosaminidase subunit alpha (P06865; physiological direction left-to-right; experimental; PMID:8123671, PMID:8672428, PMID:9694901); HEXB, Beta-hexosaminidase subunit beta (P07686; physiological direction left-to-right; experimental; PMID:8123671, PMID:8672428, PMID:9694901)
- Bos taurus (Bovine): HEXA, Beta-hexosaminidase subunit alpha (Q0V8R6; physiological direction left-to-right; by similarity)
- Felis catus (Cat) (Felis silvestris catus): HEXB, Beta-hexosaminidase subunit beta (P49614; physiological direction left-to-right; by similarity)
- Mus musculus (Mouse): Hexb, Beta-hexosaminidase subunit beta (P20060; physiological direction left-to-right; by similarity); Hexa, Beta-hexosaminidase subunit alpha (P29416; physiological direction left-to-right; by similarity)
- Pongo abelii (Sumatran orangutan) (Pongo pygmaeus abelii): HEXA, Beta-hexosaminidase subunit alpha (Q5RC84; physiological direction left-to-right; by similarity)
- Rattus norvegicus (Rat): Hexa, Beta-hexosaminidase subunit alpha (Q641X3; physiological direction left-to-right; by similarity); Hexb, Beta-hexosaminidase subunit beta (Q6AXR4; physiological direction left-to-right; by similarity)
- Sus scrofa (Pig): HEXB, Beta-hexosaminidase subunit beta (Q29548; physiological direction left-to-right; by similarity)

Literature: PMID:15953731

These participants make up RHEA:47940: a ganglioside GM2 (d18:1(4E)) + H2O = a ganglioside GM3 (d18:1(4E)) + N-acetyl-beta-D-galactosamine
Cross-references: KEGG R06004
Specific form of: a ganglioside GM2 + H2O = a ganglioside GM3 + N-acetyl-beta-D-galactosamine (RHEA:47968)
